Possible Homo sapiens genes, matched automatically to the figure's text: CXCR2, CXCR1, KDR, HGF

Caption: Role of mitogen-activated protein kinase (MAPK)/extracellular signal-regulated kinase (ERK) in epithelial ovarian cancer (EOC). The ERK/MAPK signaling pathway regulates tumorigenesis in EOC through cell proliferation, cell migration, extracellular matrix degradation, cell invasion, and angiogenesis. KDR, kinase insert domain receptor; MET, mesenchymal epithelial transition factor; CXCR, C-X-C motif chemokine receptor.
Paper: The Molecular Landscape Influencing Prognoses of Epithelial Ovarian Cancer. Chao-Lien Liu, et al. Biomolecules. 2021 Jul;11(7):998. PMC8301761, F1
Pathway figure: Molecular Landscape Influencing Prognoses of Epithelial Ovarian Cancer
